Caption: A map for computational mechanistic genome integrity experiments: Experiments begin with (1) an initial cell, tissue, or organism type which undergoes (2) perturbations to alter biological context, ablate specific pathways, and/or induce mutagenesis through one of several mechanisms. Then, to enable (3) initial profiling and selection, nucleic acids are extracted from bulk tissue or via multiple-displacement amplification from single cells (+/- time lapse microscopy). Alternatively, clones are expanded and selected through transformation or karyotype screening. Finally, (4) comprehensive genomic profiling is performed, using whole genome sequencing (via standard short reads or long-range sequencing technologies) or other genomic and epigenomic profiling approaches. The same profiling can also be performed on the unperturbed cell type. The resulting variant data and their contextual features are analyzed using machine learning algorithms to identify recurrent patterns and link them to their biological context (e.g. pathway ablation). Among the several paths in this map are several recent studies dissecting the mechanistic basis for chromothripsis [–].
Paper: Modeling cancer rearrangement landscapes. John Maciejowski, et al. Curr Opin Syst Biol. 2017 Feb;1:54-61. PMC5699513, F4
Pathway figure: Modeling cancer rearrangement landscapes
